# BUR2

Organism: Saccharomyces cerevisiae
Source: iPTMnet
Note: the organism is that of the substrates

Substrates (phosphorylation sites) (2):
- RPO21 (DNA-directed RNA polymerase II core subunit RPO21): S1546 (PhosphoGRID); S1553 (PhosphoGRID); S1560 (PhosphoGRID); S1567 (PhosphoGRID); S1574 (PhosphoGRID); S1581 (PhosphoGRID); S1588 (PhosphoGRID); S1595 (PhosphoGRID); S1602 (PhosphoGRID); S1609 (PhosphoGRID); S1616 (PhosphoGRID); S1623 (PhosphoGRID); S1630 (PhosphoGRID); S1637 (PhosphoGRID); S1644 (PhosphoGRID); S1651 (PhosphoGRID); S1658 (PhosphoGRID); S1665 (PhosphoGRID); S1672 (PhosphoGRID); S1679 (PhosphoGRID); S1686 (PhosphoGRID); S1693 (PhosphoGRID); S1700 (PhosphoGRID); S1707 (PhosphoGRID); S1714 (PhosphoGRID); PMID 10594013, 11018013, 11390638, 12972617, 20818391, 9237170
- SPT5 (transcription elongation factor SPT5): S1000 (PhosphoGRID); S1009 (PhosphoGRID); S1015 (PhosphoGRID); S1032 (PhosphoGRID); S1043 (PhosphoGRID); S1052 (PhosphoGRID); S1058 (PhosphoGRID); S931 (PhosphoGRID); S937 (PhosphoGRID); S948 (PhosphoGRID); S958 (PhosphoGRID); S969 (PhosphoGRID); S975 (PhosphoGRID); S981 (PhosphoGRID); S987 (PhosphoGRID); PMID 19581288, 19779198, 19684113
